# Fatty acyl-CoA reductase 2 (gene FAR2, UniProt Q96K12, HMDBP07271, locus 12p11.22); also called Male sterility domain-containing protein 1

Organism: Homo sapiens
Type: enzyme
EC: 1.2.1.84
Location: Multi-pass membrane protein (Potential); Multi-pass membrane protein (Potential); Endoplasmic reticulum membrane; Peroxisome membrane
General function: Involved in catalytic activity
Specific function: Catalyzes the reduction of fatty acyl-CoA to fatty alcohols. The preferred substrates are C16, C18, C18:1 and C18:2 but low activity can be observed with C10-C14 substrates.
Domains: NAD_binding_4 (PF07993), Sterile (PF03015)

## Pathways
Peroxisome (map04146)

## Associated metabolites
NADP; NADPH; 1-Hexadecanol; Palmityl-CoA; Heptadecanoyl CoA; Stearoyl-CoA; Eicosanoyl-CoA; Acetyl-CoA; Propionyl-CoA; Butyryl-CoA; Pentanoyl-CoA; Heptanoyl-CoA; Octanoyl-CoA; Nonanoyl-CoA; Decanoyl-CoA (n-C10:0CoA); Undecanoyl-CoA; Lauroyl-CoA; Tetracosanoyl-CoA; Crotonoyl-CoA; Glutaconyl-CoA; trans-2-Hexenoyl-CoA; (2E)-Octenoyl-CoA; (2E)-Decenoyl-CoA; (2E)-Tetradecenoyl-CoA; 3Z-dodecenoyl-CoA; (2E)-Dodecenoyl-CoA; Isobutyryl-CoA; 2-Methylhexanoyl-CoA; Isovaleryl-CoA; Pristanoyl-CoA; Decyl alcohol; 1-Undecanol; Dodecanol; Tetradecanol; Octadecanol; Arachidyl alcohol; Propyl alcohol; 1-Butanol; Isobutanol; 1-Pentanol; 1-Hexanol; Isopropyl alcohol; 2-Methylbutyryl-CoA; Acrylyl-CoA; (2E)-Hexadecenoyl-CoA; trans-Octadec-2-enoyl-CoA; Hexanoyl-CoA; Palmitaldehyde; Coenzyme A

## Gene Ontology
Biological process: ether lipid biosynthetic process; long-chain fatty-acyl-CoA metabolic process
Cellular component: peroxisomal membrane; integral to membrane; endoplasmic reticulum membrane; peroxisomal matrix
Function: catalytic activity; binding
Molecular function: fatty-acyl-CoA reductase (alcohol-forming) activity; long-chain-fatty-acyl-CoA reductase activity; nucleotide binding
Process: metabolic process

## References
PMID 14702039, PMID 15489334, PMID 11230166, PMID 15220348